MSX2 (Homo sapiens): relations recorded in Comparative Toxicogenomics Database
Gene-to-gene relations here were derived automatically, often by joining two papers through a shared chemical. They need not mean that one gene acts on the other.

MSX2 has its expression controlled by NOG [PMID 27188386].
MSX2 is affected by 17beta-estradiol [PMID 19167446]; 5-fluorouracil [PMID 15352031]; CGP 52608 [PMID 28238834]; N(alpha)-methyl-L-tryptophan [PMID 31054353]; aflatoxin B1 [PMID 27153756]; all-trans-retinoic acid [PMID 16604517, 17138961, 21934132, 23724009]; arsenite(3-) [PMID 23974009]; belinostat [PMID 26272509, 27188386]; benzo[a]pyrene [PMID 23735875, 27901495, 32234424]; benzo[e]pyrene [PMID 30157460]; bisphenol A [PMID 22576693, 25181051, 26063408, 28505145, 34947998]; calcitriol [PMID 16002434]; carbamazepine [PMID 25979313]; cobalt dichloride [PMID 19376846]; coumestrol [PMID 19167446]; deoxynivalenol [PMID 31863870]; dioxygen [PMID 24236059]; dorsomorphin [PMID 27188386]; doxorubicin [PMID 29803840]; entinostat [PMID 26272509]; mercury dibromide [PMID 26272509, 27188386]; methapyrilene [PMID 30157460]; methylmercury chloride [PMID 23179753, 26272509, 27188386, 28001369, 34089799]; p-chloromercuribenzoic acid [PMID 26272509, 27188386]; panobinostat [PMID 26272509, 27188386].
MSX2 is affected by phenylmercury acetate [PMID 26272509, 27188386]; silicon dioxide [PMID 23806026]; sunitinib [PMID 31533062]; tebuconazole [PMID 30458266]; trichostatin A [PMID 24935251, 26272509, 27188386]; valproic acid [PMID 19101580, 19136453, 23179753, 24383497, 24935251, 25979313 and 7 more].
MSX2 is in a complex with RORA.